Curated chemical-gene interactions, Comparative Toxicogenomics Database
Organism: Homo sapiens

Interactions in context:
- [Pesticides results in increased abundance of the compound metabolite] which results in increased methylation of BDNF gene (PMID 35292247)
- [Pesticides results in increased abundance of the compound] which results in decreased secretion of BDNF protein (PMID 35292247)

Effects on cell and tissue processes:
- [Pesticides results in increased abundance of the compound metabolite] which results in decreased social behavior (PMID 35292247)

Compound: G 27550 (MeSH C009991)
